# PIWIL1
Organism: Homo sapiens

Complexes listed under this subunit:
1. PIWIL1, TDRKH x2 [PDB; PDB:6pi7]